Curated chemical-gene interactions, Comparative Toxicogenomics Database
Organism: Rattus norvegicus

The compound results in decreased secretion of protein:
- Cycs (PMID 21256120)
- Lep (PMID 10780946)

The compound results in decreased localization of protein:
- Aifm1 (PMID 21256120)

The compound results in increased phosphorylation of protein:
- Akt1 (PMID 21256120)

The compound results in decreased activity of protein:
- Casp3 (PMID 21256120)

The compound results in decreased expression of mRNA:
- Tp53 (PMID 16426753)

Interactions in context:
- 5-hydroxydecanoic acid inhibits the reaction [the compound results in decreased localization of AIFM1 protein] (PMID 21256120)
- 5-hydroxydecanoic acid inhibits the reaction [the compound results in increased phosphorylation of AKT1 protein] (PMID 21256120)
- the compound inhibits the reaction [Streptozocin results in increased expression of BAX protein] (PMID 20650802)
- the compound inhibits the reaction [Streptozocin results in decreased expression of BCL2 protein] (PMID 20650802)
- 5-hydroxydecanoic acid inhibits the reaction [the compound results in decreased activity of CASP3 protein] (PMID 21256120)
- 5-hydroxydecanoic acid inhibits the reaction [the compound results in decreased secretion of CYCS protein] (PMID 21256120)
- the compound inhibits the reaction [Glucose results in increased expression of IAPP mRNA] (PMID 9142872)
- the compound inhibits the reaction [Bezafibrate results in decreased expression of INS1 mRNA] (PMID 11527545)
- the compound inhibits the reaction [[Glucose co-treated with INS1 protein] results in increased secretion of LEP protein] (PMID 10780946)
- 5-hydroxydecanoic acid inhibits the reaction [the compound inhibits the reaction [Rotenone results in increased activity of NOS2 protein]] (PMID 15795934, 15927086)
- 5-hydroxydecanoic acid inhibits the reaction [the compound inhibits the reaction [Rotenone results in increased expression of NOS2 mRNA]] (PMID 15795934, 15927086)
- the compound inhibits the reaction [Rotenone results in increased activity of NOS2 protein] (PMID 15795934, 15927086)
- the compound inhibits the reaction [Rotenone results in increased expression of NOS2 mRNA] (PMID 15795934, 15927086)
- the compound inhibits the reaction [Bezafibrate results in decreased expression of PDX1 mRNA] (PMID 11527545)
- the compound inhibits the reaction [Bezafibrate results in decreased expression of SLC2A2 mRNA] (PMID 11527545)
- 5-hydroxydecanoic acid inhibits the reaction [the compound inhibits the reaction [1-Methyl-4-phenylpyridinium results in increased secretion of TNF protein]] (PMID 18700057)
- 5-hydroxydecanoic acid inhibits the reaction [the compound inhibits the reaction [Rotenone results in increased expression of TNF protein]] (PMID 19012619)
- the compound inhibits the reaction [1-Methyl-4-phenylpyridinium results in increased secretion of TNF protein] (PMID 18700057)
- the compound inhibits the reaction [Rotenone results in increased expression of TNF protein] (PMID 19012619)

Effects on cell and tissue processes:
- 5-hydroxydecanoic acid inhibits the reaction [the compound inhibits the reaction [Hydrogen Peroxide results in increased apoptotic process]], in Myocytes, Cardiac, Cells, Cultured (PMID 12623783)
- the compound analog results in decreased apoptotic process, in Myocytes, Cardiac, Cells, Cultured (PMID 15320423)
- the compound inhibits the reaction [Hydrogen Peroxide results in increased apoptotic process], in Myocytes, Cardiac, Cells, Cultured (PMID 12623783)
- the compound inhibits the reaction [Oxygen deficiency results in increased apoptotic process], in Hippocampus, Neurons, Cells, Cultured (PMID 16426753)
- the compound inhibits the reaction [Streptozocin results in increased apoptotic process], in Pancreas, Islets of Langerhans (PMID 20650802)
- the compound results in decreased apoptotic process, in Myocytes, Cardiac, Cells, Cultured (PMID 15320423)
- Glyburide inhibits the reaction [the compound analog results in decreased apoptotic process], in Myocytes, Cardiac, Cells, Cultured (PMID 15320423)
- Glyburide inhibits the reaction [the compound results in decreased apoptotic process], in Myocytes, Cardiac, Cells, Cultured (PMID 15320423)
- 5-hydroxydecanoic acid inhibits the reaction [the compound inhibits the reaction [1-Methyl-4-phenylpyridinium results in increased astrocyte activation]], in Mesencephalon, Cells, Cultured (PMID 18700057)
- the compound inhibits the reaction [1-Methyl-4-phenylpyridinium results in increased astrocyte activation], in Pars Compacta (PMID 18700057)
- the compound inhibits the reaction [1-Methyl-4-phenylpyridinium results in increased astrocyte activation], in Mesencephalon, Cells, Cultured (PMID 18700057)
- the compound affects calcium-mediated signaling (PMID 9142872)
- the compound inhibits the reaction [Methylmalonic Acid results in increased cell death], in PC12 Cells (PMID 16740260)
- the compound inhibits the reaction [Methylmalonic Acid results in increased cell death], in Brain (PMID 16740260)
- the compound inhibits the reaction [1-Methyl-4-phenylpyridinium results in increased cell population proliferation], in Pars Compacta, Microglia (PMID 18700057)
- the compound results in increased cell population proliferation, in Oligodendroglia, Cells, Cultured (PMID 20531945)
- the compound inhibits the reaction [spinasterol promotes the reaction [Glucose results in increased positive regulation of insulin secretion involved in cellular response to glucose stimulus]], in Insulin-Secreting Cells, Cell Line, Tumor (PMID 35270128)
- the compound promotes the reaction [cariporide results in increased regulation of heart contraction], in Cardiovascular System (PMID 14585386)
- the compound results in decreased regulation of membrane potential, in Aorta, Myocytes, Smooth Muscle (PMID 9927157)
- 5-hydroxydecanoic acid inhibits the reaction [the compound inhibits the reaction [Hydrogen Peroxide affects regulation of mitochondrial membrane potential]], in Myocytes, Cardiac, Cells, Cultured (PMID 12623783)
- the compound inhibits the reaction [Hydrogen Peroxide affects regulation of mitochondrial membrane potential], in Myocytes, Cardiac, Cells, Cultured (PMID 12623783)
- the compound results in increased vasodilation, in Cardiovascular System (PMID 1484155)
- Glyburide inhibits the reaction [the compound results in increased vasodilation], in Cardiovascular System (PMID 1484155)

Compound: Diazoxide (MeSH D003981)
